Causal activity model. Organism: Saccharomyces cerevisiae S288C.

1. signaling adaptor activity, enabled by MRC1 [direct assay: PMID 19457865]
   input: RAD53 [PMID 19457865]
   occurs in: nuclear replication fork [PMID 16103218]
   part of: mitotic DNA replication checkpoint signaling [PMID 11715016]
   directly positively regulates (+) step 5 (MEC1 protein serine/threonine kinase activity) [direct assay: PMID 19457865]
2. signaling adaptor activity, enabled by MRC1 [direct assay, mutant phenotype, physical interaction: PMID 12865299, PMID 17130285, PMID 19457865]
   input: RAD53 [PMID 17130285, PMID 19457865]
   occurs in: nuclear replication fork [PMID 16103218]
   part of: mitotic intra-S DNA damage checkpoint signaling [PMID 11715016, PMID 12865299]
   directly positively regulates (+) step 5 (MEC1 protein serine/threonine kinase activity) [direct assay: PMID 19457865]
3. protein serine/threonine kinase activity, enabled by MEC1 [direct assay: PMID 15060150]
   input: RAD9 [PMID 15060150]
   occurs in: nucleus [PMID 23934994]
   part of: mitotic G2 DNA damage checkpoint signaling [PMID 7926756]
   directly positively regulates (+) step 4 (RAD9 signaling adaptor activity) [mutant phenotype: PMID 15060150]
4. signaling adaptor activity, enabled by RAD9 [direct assay: PMID 16085488]
   input: RAD53 [PMID 16085488, PMID 9657725]
   occurs in: site of DNA damage [PMID 38473708]
   part of: mitotic G2 DNA damage checkpoint signaling [PMID 7926756]
   directly positively regulates (+) step 5 (MEC1 protein serine/threonine kinase activity) [direct assay: PMID 16085488]
5. protein serine/threonine kinase activity, enabled by MEC1 [direct assay: PMID 16085488]
   input: RAD53 [PMID 16085488]
   occurs in: nucleus [PMID 23934994]
   part of: mitotic G2 DNA damage checkpoint signaling [PMID 7926756]
   directly positively regulates (+) step 6 (RAD53 protein serine/threonine kinase activity) [direct assay: PMID 19457865]
6. protein serine/threonine kinase activity, enabled by RAD53 [direct assay: PMID 17114794]
   input: DUN1 [PMID 17114794]
   occurs in: nucleus [PMID 8355715]
   part of: mitotic G2 DNA damage checkpoint signaling [PMID 7926756]
   directly positively regulates (+) step 9 (DUN1 protein kinase activity) [direct assay: PMID 17114794]; step 7 (DUN1 protein serine/threonine kinase activity) [direct assay: PMID 17114794]
7. protein serine/threonine kinase activity, enabled by DUN1 [direct assay: PMID 18851834]
   input: DIF1 [PMID 18851834]
   part of: negative regulation of protein import into nucleus [PMID 12732713]
   directly negatively regulates (-) step 8 (DIF1 molecular carrier activity) [mutant phenotype: PMID 18851834]
8. molecular carrier activity, enabled by DIF1 [direct assay, mutant phenotype: PMID 18851834]
   input: RNR2 [PMID 18851834]; RNR4 [PMID 18851834]
   occurs in: cytoplasm [PMID 18838542]
   part of: protein import into nucleus [PMID 18838542, PMID 18851834]
   indirectly negatively regulates (-) step 11 (CPX-1102 ribonucleoside-diphosphate reductase activity) [mutant phenotype: PMID 18851834]
9. protein kinase activity, enabled by DUN1 [direct assay: PMID 11904430]
   input: SML1 [PMID 11904430]
   part of: DNA damage checkpoint signaling [PMID 11904430]
   is causally upstream of, negative effect (-) step 10 (SML1 ribonucleoside-diphosphate reductase inhibitor activity) [mutant phenotype: PMID 11904430]
10. ribonucleoside-diphosphate reductase inhibitor activity, enabled by SML1 [direct assay: PMID 10593972]
   input: CPX-1102 [PMID 10593972]
   part of: negative regulation of dCDP biosynthetic process [PMID 10593972]
   directly negatively regulates (-) step 11 (CPX-1102 ribonucleoside-diphosphate reductase activity) [direct assay: PMID 10593972]
11. ribonucleoside-diphosphate reductase activity, enabled by CPX-1102 (made of RNR1, RNR2, RNR4) [direct assay: PMID 10716984]
   occurs in: cytoplasm [PMID 12732713]
   part of: dCDP biosynthetic process [PMID 10716984]

Gene products: CPX-1102, DIF1, DUN1, MEC1, MRC1, RAD53, RAD9, RNR1, RNR2, RNR4, SML1

Model: DNA damage checkpoint signaling MEC1-RAD53-DUN1 to RNR (S. cerevisiae)